Pathway figure: Comparison of the initiation steps in biotin synthesis and fatty acid synthesis
Paper: Synthesis of the α, ω-Dicarboxylic Acid Precursor of Biotin by the Canonical Fatty Acid Biosynthetic Pathway. John E. Cronan, et al. Curr Opin Chem Biol. ;15(3):407-413. PMC3110577, F2

Caption: Comparison of the initiation steps in biotin synthesis and fatty acid synthesis. FabH, the 3-ketoacyl-ACP synthetase that catalyzes the initiation step of fatty acid synthesis, is believed to also catalyze the initiation step of biotin synthesis based on the sensitivity of in vitro DTB synthesis to thiolactomycin and the requirement of FabH for a CoA primer.
